MNXR175454: galactolipid:galactolipid acyltransferase

Reaction: ACYL1-6GALBETA1-3ACYL2GRO (MNXM491068) + a mono-beta-D-galactosylacylglycerol (MNXM7532) = 2 D-Galactosyl-12-diacyl-glycerols (MNXM507473)
Not balanced or not checked.
Compounds:
- ACYL1-6GALBETA1-3ACYL2GRO (MNXM491068; seedM:cpd22236), C12H15O11*3, charge 0, SMILES [*]C(=O)OC[C@H](CO[C@@H]1O[C@H](COC([*])=O)[C@H](O)[C@H](O)[C@H]1O)OC([*])=O
- a mono-beta-D-galactosylacylglycerol (MNXM7532; metacycM:MONO-BETA-D-GALACTOSYLACYLGLYCEROL), C10H17O9*, charge 0, SMILES [*]C(=O)OC[C@@H](O)CO[C@@H]1O[C@H](CO)[C@H](O)[C@H](O)[C@H]1O
- D-Galactosyl-12-diacyl-glycerols (MNXM507473; seedM:cpd26819), C11H16O10*2, charge 0, SMILES [*]C(=O)OC[C@H](CO[C@@H]1O[C@H](CO)[C@H](O)[C@H](O)[C@H]1O)OC([*])=O
EC numbers: 2.3.1.134 (galactolipid O-acyltransferase)

The same reaction in each source database:
- ModelSEED rxn19745 (galactolipid:galactolipid acyltransferase; GALACTOLIPID-O-ACYLTRANSFERASE-RXN.c; galactolipid O-acyltransferase; mono-beta-D-galactosyldiacylglycerol:mono-beta-D-galactosyldiacylglycerol acyltransferase): 2 D-Galactosyl-12-diacyl-glycerols = ACYL1-6GALBETA1-3ACYL2GRO + MONO-BETA-D-GALACTOSYLACYLGLYCEROL
